isocitrate hydro-lyase (cis-aconitate-forming)
KEGG reaction R01900

[Equation]
Isocitrate <=> cis-Aconitate + H2O

[Compounds]
- H2O (C00001, H2O)
- Isocitrate (C00311, C6H8O7)
- cis-Aconitate (C00417, C6H6O6)

[Substrate-product pairs]
- Isocitrate / cis-Aconitate (RC00618)

[Pathways]
- Citrate cycle (TCA cycle) (map00020)
- Glyoxylate and dicarboxylate metabolism (map00630)
- Other carbon fixation pathways (map00720)
- Metabolic pathways (map01100)
- Biosynthesis of secondary metabolites (map01110)
- Microbial metabolism in diverse environments (map01120)
- 2-Oxocarboxylic acid metabolism (map01210)

[Modules]
- Citrate cycle (TCA cycle, Krebs cycle) (M00009)
- Citrate cycle, first carbon oxidation, oxaloacetate => 2-oxoglutarate (M00010)
- Glyoxylate cycle (M00012)
- Reductive citrate cycle (Arnon-Buchanan cycle) (M00173)
- Methylaspartate cycle (M00740)

[Enzymes]
- aconitate hydratase (EC 4.2.1.3)

[Orthologs]
- aconitate hydratase (ACO, K01681): human ACO1, ACO2; budding yeast ACO1; Arabidopsis ACO3, ACO2, ACO1
- aconitate hydratase 2 / 2-methylisocitrate dehydratase (acnB, K01682): E. coli acnB
- aconitate hydratase A / 2-methylisocitrate dehydratase (acnA, K27802): E. coli acnA

[Cross-references]
- RHEA: 22147
